# Eriodictyol + NADH + H+ <=> 3-Hydroxyphloretin + NAD+
KEGG reaction R13072

## Equation
Eriodictyol + NADH + H+ <=> 3-Hydroxyphloretin + NAD+

## Compounds
NAD+ (C00003, C21H28N7O14P2)
NADH (C00004, C21H29N7O14P2)
H+ (C00080, H)
Eriodictyol (C05631, C15H12O6)
3-Hydroxyphloretin (C22567, C15H14O6)

## Substrate-product pairs
Eriodictyol / 3-Hydroxyphloretin (RC03577)

## Pathways
Degradation of flavonoids (map00946)
Metabolic pathways (map01100)

## Modules
Flavone degradation, luteolin/apigenin => DHCA/phloretate (M00967)

## Orthologs
flavanone/flavanol-cleaving reductase (fcr, K26178)

## Comment
NADH-dependent flavanone-cleaving reductase

## References
Braune A et al. An NADH-Dependent Reductase from Eubacterium ramulus Catalyzes the Stereospecific Heteroring Cleavage of Flavanones and Flavanonols. Appl Environ Microbiol 85:e01233-19 (2019) PMID:31375488
